Ortholog: discs large protein 3
KEGG ortholog K21098
Symbol: DLG3

Pathways
- Hippo signaling pathway (map04390)
- Tight junction (map04530)
- Human papillomavirus infection (map05165)

Diseases
- X-linked intellectual developmental disorder (H00480)

Functional classification
- KEGG Orthology (KO) > Brite Hierarchies > Protein families: metabolism > Protein phosphatases and associated proteins
- Protein phosphatases and associated proteins > Protein serine/threonine phosphatases > Phosphoprotein phosphatases (PPPs) > Protein phosphatase-1 > PP1-interacting proteins (PIPs)

Genes in model organisms
- Homo sapiens (human): DLG3
- Mus musculus (house mouse): Dlg3
- Rattus norvegicus (rat): Dlg3
- Danio rerio (zebrafish): dlg3

References
- Makino K et al. Cloning and characterization of NE-dlg: a novel human homolog of the Drosophila discs large (dlg) tumor suppressor protein interacts with the APC protein. Oncogene 14:2425-33 (1997) PMID:9188857
